GUCY1B2 (Homo sapiens): relations recorded in HumanCyc
The pairs below are inferred automatically from reactions and complexes. Any citations are for those, not for the pair itself.

GUCY1B2 catalyses a step that follows the step catalysed by NME1 [PMID 1352257, 7601467, 7761400, 7777544, 7954658, 8838319 and 9 more]; NME2 [PMID 1352257, 7601467, 7761400, 7777544, 7954658, 8838319 and 9 more]; NME2P1; NME3 [PMID 1352257, 7601467, 7761400, 7777544, 7954658, 8838319 and 8 more]; NME4 [PMID 9098850]; NME5; NME6 [PMID 1352257, 7601467, 7761400, 7777544, 7954658, 8838319 and 8 more]; NME7.
GUCY1B2 catalyses a step that precedes the step catalysed by PDE10A [PMID 1352257, 1356371, 7601467, 7761400, 7777544, 7954658 and 31 more]; PDE11A [PMID 1352257, 1356371, 7601467, 7761400, 7777544, 7954658 and 31 more]; PDE6A [PMID 1352257, 1356371, 1720239, 1722240, 2155175, 2161380 and 43 more]; PDE6C [PMID 1352257, 7601467, 7761400, 7777544, 7954658, 8786098 and 24 more]; PDE9A [PMID 1356371, 7777544, 7983048, 8557689, 9119368, 10037746 and 2 more].
GUCY1B2 controls consumption of GTP(4-) [PMID 1352257, 1356371, 7601467, 7761400, 7777544, 7954658 and 13 more].
GUCY1B2 controls production of 3',5'-cyclic GMP(1-) [PMID 1352257, 7601467, 7761400, 7777544, 7954658, 8838319 and 8 more].